Possible Homo sapiens genes, matched automatically to the figure's text: EGF, EGFR, STAT3, SH3GL2, CTNNB1
Possible Mus musculus genes, matched automatically to the figure's text: Egf, Egfr, Stat3, Sh3gl2, Ctnnb1

Caption: Schematic outline of the regulation of EGFR internalization and mediated signaling by the CIN85–SH3GL2–Cbl complex. a Deletion or inactivation of SH3GL2 (indicated by X) from this complex will allow tumor progression via continuous signaling through the EGFR pathway upon ligand (EGF) stimulation as depicted. b Presence of wild-type SH3GL2 and the appropriately assembled CIN85–SH3GL2– Cbl complex on the other hand will trigger EGFR internalization and subsequent degradation thereby resulting in decreased tumor growth via downregulation of the EGFR signaling pathway
Paper: SH3GL2 is frequently deleted in non-small cell lung cancer and downregulates tumor growth by modulating EGFR signaling. Santanu Dasgupta, et al. J Mol Med (Berl). ;91(3):381-393. PMC3691869, F6
Pathway figure: Schematic outline of the regulation of EGFR internalization and mediated signaling by the CIN85–SH3GL2–Cbl complex
